# SWI/SNF ACTL6B varian
Type: complex
Organism: Homo sapiens
Identifier: SIGNOR-C476
Members: ACTL6B, SMARCA4, ACTB, SMARCB1, ARID2, PBRM1, SMARCC2, PHF10, SMARCC1, SMARCD2, SMARCE1, SMARCD1, BRD7

Curated causal relations that act on it:
ACTB (Actin, cytoplasmic 1) is a component of SWI/SNF ACTL6B varian (complex).
  Evidence (PMID 30397315; Homo sapiens): Mammalian SWI/SNF (mSWI/SNF) complexes are ATP-dependent chromatin remodelers that modulate genomic architecture and DNA accessibility, enabling timely and appropriate control of gene expression. They are combinatorially assembled from the products of 29 total genes into three final-form complexes: canonical BAF, PBAF (polybromo-associated BAF complexes), and a newly-defined non-canonical BAF (ncBAF), with specific subunits specifying distinct complexes, such as PBRM1, ARID2, and BRD7 in PBAF complexes, ARID1A/ARID1B and DPF2 in canonical BAF (cBAF) complexes, and GLTSCR1/GLTSCR1L and BRD9 in ncBAF complexes

ACTL6B (Actin-like protein 6B) is a component of SWI/SNF ACTL6B varian (complex).
  Evidence (PMID 30397315; Homo sapiens): Mammalian SWI/SNF (mSWI/SNF) complexes are ATP-dependent chromatin remodelers that modulate genomic architecture and DNA accessibility, enabling timely and appropriate control of gene expression. They are combinatorially assembled from the products of 29 total genes into three final-form complexes: canonical BAF, PBAF (polybromo-associated BAF complexes), and a newly-defined non-canonical BAF (ncBAF), with specific subunits specifying distinct complexes, such as PBRM1, ARID2, and BRD7 in PBAF complexes, ARID1A/ARID1B and DPF2 in canonical BAF (cBAF) complexes, and GLTSCR1/GLTSCR1L and BRD9 in ncBAF complexes

ARID2 (AT-rich interactive domain-containing protein 2) is a component of SWI/SNF ACTL6B varian (complex).
  Evidence (PMID 30397315; Homo sapiens): Mammalian SWI/SNF (mSWI/SNF) complexes are ATP-dependent chromatin remodelers that modulate genomic architecture and DNA accessibility, enabling timely and appropriate control of gene expression. They are combinatorially assembled from the products of 29 total genes into three final-form complexes: canonical BAF, PBAF (polybromo-associated BAF complexes), and a newly-defined non-canonical BAF (ncBAF), with specific subunits specifying distinct complexes, such as PBRM1, ARID2, and BRD7 in PBAF complexes, ARID1A/ARID1B and DPF2 in canonical BAF (cBAF) complexes, and GLTSCR1/GLTSCR1L and BRD9 in ncBAF complexes

BRD7 (Bromodomain-containing protein 7) is a component of SWI/SNF ACTL6B varian (complex).
  Evidence (PMID 30397315; Homo sapiens): Mammalian SWI/SNF (mSWI/SNF) complexes are ATP-dependent chromatin remodelers that modulate genomic architecture and DNA accessibility, enabling timely and appropriate control of gene expression. They are combinatorially assembled from the products of 29 total genes into three final-form complexes: canonical BAF, PBAF (polybromo-associated BAF complexes), and a newly-defined non-canonical BAF (ncBAF), with specific subunits specifying distinct complexes, such as PBRM1, ARID2, and BRD7 in PBAF complexes, ARID1A/ARID1B and DPF2 in canonical BAF (cBAF) complexes, and GLTSCR1/GLTSCR1L and BRD9 in ncBAF complexes

PBRM1 (Protein polybromo-1) is a component of SWI/SNF ACTL6B varian (complex).
  Evidence (PMID 30397315; Homo sapiens): Mammalian SWI/SNF (mSWI/SNF) complexes are ATP-dependent chromatin remodelers that modulate genomic architecture and DNA accessibility, enabling timely and appropriate control of gene expression. They are combinatorially assembled from the products of 29 total genes into three final-form complexes: canonical BAF, PBAF (polybromo-associated BAF complexes), and a newly-defined non-canonical BAF (ncBAF), with specific subunits specifying distinct complexes, such as PBRM1, ARID2, and BRD7 in PBAF complexes, ARID1A/ARID1B and DPF2 in canonical BAF (cBAF) complexes, and GLTSCR1/GLTSCR1L and BRD9 in ncBAF complexes

PHF10 (PHD finger protein 10) is a component of SWI/SNF ACTL6B varian (complex).
  Evidence (PMID 30397315; Homo sapiens): Mammalian SWI/SNF (mSWI/SNF) complexes are ATP-dependent chromatin remodelers that modulate genomic architecture and DNA accessibility, enabling timely and appropriate control of gene expression. They are combinatorially assembled from the products of 29 total genes into three final-form complexes: canonical BAF, PBAF (polybromo-associated BAF complexes), and a newly-defined non-canonical BAF (ncBAF), with specific subunits specifying distinct complexes, such as PBRM1, ARID2, and BRD7 in PBAF complexes, ARID1A/ARID1B and DPF2 in canonical BAF (cBAF) complexes, and GLTSCR1/GLTSCR1L and BRD9 in ncBAF complexes

SMARCA4 (SWI/SNF-related matrix-associated actin-dependent regulator of chromatin subfamily A member 4) is a component of SWI/SNF ACTL6B varian (complex).
  Evidence (PMID 30397315; Homo sapiens): Mammalian SWI/SNF (mSWI/SNF) complexes are ATP-dependent chromatin remodelers that modulate genomic architecture and DNA accessibility, enabling timely and appropriate control of gene expression. They are combinatorially assembled from the products of 29 total genes into three final-form complexes: canonical BAF, PBAF (polybromo-associated BAF complexes), and a newly-defined non-canonical BAF (ncBAF), with specific subunits specifying distinct complexes, such as PBRM1, ARID2, and BRD7 in PBAF complexes, ARID1A/ARID1B and DPF2 in canonical BAF (cBAF) complexes, and GLTSCR1/GLTSCR1L and BRD9 in ncBAF complexes

SMARCB1 (SWI/SNF-related matrix-associated actin-dependent regulator of chromatin subfamily B member 1) is a component of SWI/SNF ACTL6B varian (complex).
  Evidence (PMID 30397315; Homo sapiens): Mammalian SWI/SNF (mSWI/SNF) complexes are ATP-dependent chromatin remodelers that modulate genomic architecture and DNA accessibility, enabling timely and appropriate control of gene expression. They are combinatorially assembled from the products of 29 total genes into three final-form complexes: canonical BAF, PBAF (polybromo-associated BAF complexes), and a newly-defined non-canonical BAF (ncBAF), with specific subunits specifying distinct complexes, such as PBRM1, ARID2, and BRD7 in PBAF complexes, ARID1A/ARID1B and DPF2 in canonical BAF (cBAF) complexes, and GLTSCR1/GLTSCR1L and BRD9 in ncBAF complexes

SMARCC1 (SWI/SNF complex subunit SMARCC1) is a component of SWI/SNF ACTL6B varian (complex).
  Evidence (PMID 30397315; Homo sapiens): Mammalian SWI/SNF (mSWI/SNF) complexes are ATP-dependent chromatin remodelers that modulate genomic architecture and DNA accessibility, enabling timely and appropriate control of gene expression. They are combinatorially assembled from the products of 29 total genes into three final-form complexes: canonical BAF, PBAF (polybromo-associated BAF complexes), and a newly-defined non-canonical BAF (ncBAF), with specific subunits specifying distinct complexes, such as PBRM1, ARID2, and BRD7 in PBAF complexes, ARID1A/ARID1B and DPF2 in canonical BAF (cBAF) complexes, and GLTSCR1/GLTSCR1L and BRD9 in ncBAF complexes

SMARCC2 (SWI/SNF complex subunit SMARCC2) is a component of SWI/SNF ACTL6B varian (complex).
  Evidence (PMID 30397315; Homo sapiens): Mammalian SWI/SNF (mSWI/SNF) complexes are ATP-dependent chromatin remodelers that modulate genomic architecture and DNA accessibility, enabling timely and appropriate control of gene expression. They are combinatorially assembled from the products of 29 total genes into three final-form complexes: canonical BAF, PBAF (polybromo-associated BAF complexes), and a newly-defined non-canonical BAF (ncBAF), with specific subunits specifying distinct complexes, such as PBRM1, ARID2, and BRD7 in PBAF complexes, ARID1A/ARID1B and DPF2 in canonical BAF (cBAF) complexes, and GLTSCR1/GLTSCR1L and BRD9 in ncBAF complexes

SMARCD1 (SWI/SNF-related matrix-associated actin-dependent regulator of chromatin subfamily D member 1) is a component of SWI/SNF ACTL6B varian (complex).
  Evidence (PMID 30397315; Homo sapiens): Mammalian SWI/SNF (mSWI/SNF) complexes are ATP-dependent chromatin remodelers that modulate genomic architecture and DNA accessibility, enabling timely and appropriate control of gene expression. They are combinatorially assembled from the products of 29 total genes into three final-form complexes: canonical BAF, PBAF (polybromo-associated BAF complexes), and a newly-defined non-canonical BAF (ncBAF), with specific subunits specifying distinct complexes, such as PBRM1, ARID2, and BRD7 in PBAF complexes, ARID1A/ARID1B and DPF2 in canonical BAF (cBAF) complexes, and GLTSCR1/GLTSCR1L and BRD9 in ncBAF complexes

SMARCD2 (SWI/SNF-related matrix-associated actin-dependent regulator of chromatin subfamily D member 2) is a component of SWI/SNF ACTL6B varian (complex).
  Evidence (PMID 30397315; Homo sapiens): Mammalian SWI/SNF (mSWI/SNF) complexes are ATP-dependent chromatin remodelers that modulate genomic architecture and DNA accessibility, enabling timely and appropriate control of gene expression. They are combinatorially assembled from the products of 29 total genes into three final-form complexes: canonical BAF, PBAF (polybromo-associated BAF complexes), and a newly-defined non-canonical BAF (ncBAF), with specific subunits specifying distinct complexes, such as PBRM1, ARID2, and BRD7 in PBAF complexes, ARID1A/ARID1B and DPF2 in canonical BAF (cBAF) complexes, and GLTSCR1/GLTSCR1L and BRD9 in ncBAF complexes

SMARCE1 (SWI/SNF-related matrix-associated actin-dependent regulator of chromatin subfamily E member 1) is a component of SWI/SNF ACTL6B varian (complex).
  Evidence (PMID 30397315; Homo sapiens): Mammalian SWI/SNF (mSWI/SNF) complexes are ATP-dependent chromatin remodelers that modulate genomic architecture and DNA accessibility, enabling timely and appropriate control of gene expression. They are combinatorially assembled from the products of 29 total genes into three final-form complexes: canonical BAF, PBAF (polybromo-associated BAF complexes), and a newly-defined non-canonical BAF (ncBAF), with specific subunits specifying distinct complexes, such as PBRM1, ARID2, and BRD7 in PBAF complexes, ARID1A/ARID1B and DPF2 in canonical BAF (cBAF) complexes, and GLTSCR1/GLTSCR1L and BRD9 in ncBAF complexes